Organism: Homo sapiens
Source: DisGeNet, disease

Members (17):
1. ADRB2, ADRB3, APC, APOB, APOE, CETP, GCG, IRS1, LDLR, LEPR, LIPC, LMX1B, LPL, NEIL1, NOS3, PPARA, PPARGC1B

Category: Lipidemias